Simvastatin (part 1 of 3)
Rattus norvegicus, Comparative Toxicogenomics Database, MeSH D019821

Simvastatin results in decreased expression of mRNA:
- A2m, Ass1, C5ar1, Ccl3, Ccr1, Ccr2, Cd14, Cd151, Col3a1, Cxcl10, Cxcl6, Cxcr2, Cxcr4, Ddah1, Fkbp1a, Gapdh, Hmox1, Il1r2, Il1rl1, Il4r, Itgam, Jak2, Lbp, Litaf, Lox, Mapk14, Mmp3, Mmp9, Nos3, Olr1, P4hb, Pdgfa, Pdgfra, Plat, Plod3, Ptafr, RT1-DMa, Sdc1, Sdc4, Selp, Serpine1, Sod2, Tbxas1, Timp1, Tnc, Txnrd1 (PMID 16414398)
- Abca1, Acaa2, Akr1d1, Angptl3, Apoa1, Apoa2, Apoa4, Apoc1, Apoc3, Apoe, Apof, Cxcl16, Cyp39a1, Cyp46a1, Insig2, Lcat, Lrp6, Nsdhl, Osbpl1a, Snx17, Srebf1 (PMID 25055962)
- Abcb11, Abcb4, Abcc2, Abcg8, Slc10a1, Slco1a1 (PMID 27765674)
- Ccl20, Cd80, Foxp3, Il23a, Il25, Klf2 (PMID 22305382)
- Ccl2, Fn1, Tgfb1 (PMID 15855201)
- Fos, Jun, Tnf (PMID 12963647)
- Cacna1c, Cacna1h (PMID 19791473)
- Il1b, Il6 (PMID 15883752)
- Mmp2, Vcam1 (PMID 18309148)
- Apob (PMID 8461338)
- Ccn2 (PMID 15200425)
- Cyp17a1 (PMID 21918126)
- CYP3A4 (PMID 30086269)
- Dusp1 (PMID 21080865)
- Edn1 (PMID 19099753)
- Hif1a (PMID 21844074)
- Icam1 (PMID 16054375)
- Nfkb1 (PMID 21465237)
- Nos2 (PMID 10188333)
- Nppa (PMID 16029635)
- Rela (PMID 21764683)
- Tgfbr2 (PMID 16320597)
- Timp2 (PMID 20137537)
- Tlr4 (PMID 19166837)

Simvastatin results in increased expression of mRNA:
- Actb, Ankra2, Cyp51, Dhcr24, Idi1, Mvd, Mvk, Pmvk, Prkaa1, Tm7sf2 (PMID 25055962)
- Cdh5, Dll4, Flt1, Hes5, Kdr, Notch1, Notch4, Pecam1, Psen1, Vwf (PMID 19109527)
- Ctsl, Fbxo32, Il6, Mt1a, Pdk2, Pdk4, Ppara, Tnf, Trim63 (PMID 19001041)
- Acacb, Dgat1, Fasn, Hmgcr, Soat1, Srebf2 (PMID 12056585)
- Acan, Bmp2, Col2a1 (PMID 18628692)
- Fzd2, Lef1, Wnt5a (PMID 19968183)
- Angpt1, Tek (PMID 18544044)
- Atp2a2, Ryr2 (PMID 15916736)
- Bmp1, Cdkn1b (PMID 12963647)
- Drd1, Drd2 (PMID 15711596)
- Ptgs2, Tbxas1 (PMID 20659230)
- Apoa1 (PMID 8461338)
- Atf6 (PMID 18807172)
- Gata6 (PMID 19842842)
- Gpx2 (PMID 18787804)
- HMGS (PMID 12518039)
- Hmox1 (PMID 16628357)
- Il10 (PMID 15883752)
- Ldlr (PMID 18640378)
- Nos3 (PMID 10188333)
- Star (PMID 24524197)
- Tgfb1 (PMID 20024970)
- Vegfa (PMID 20687301)

Simvastatin results in decreased expression of protein:
- Apmap, Calb2, Capza1, Capza2, Coro1a, Eno1, Gdi2, Hspa8, Mdh1, Ndrg1, Phb2, Tpt1, Vdac1 (PMID 20217863)
- Ccl2, Ccl5, Ccr2, Ccr5, Cxcl10 (PMID 17449418)
- Ccna2, Ccne1, Cdk1, Mki67 (PMID 26577051)
- Apoa1, Apoa4, Apob (PMID 8289597)
- Il1b, Il6, Tnf (PMID 15883752)
- Acta2, Vim (PMID 15855201)
- Cacna1c, Cacna1h (PMID 19791473)
- Cdk2, Pdgfb (PMID 10412745)
- Icam1, Tlr4 (PMID 19166837)
- Mmp9, Rela (PMID 16414398)
- Apoe (PMID 8461338)
- Bcl2 (PMID 25300705)
- Ccn2 (PMID 15200425)
- Ckm (PMID 8611662)
- Clcn3 (PMID 20644009)
- CYP3A4 (PMID 30086269)
- Dusp1 (PMID 21080865)
- Foxo3 (PMID 19001041)
- Nos2 (PMID 11470468)
- Nos3 (PMID 21968084)
- Nppb (PMID 21124329)
- Rhoa (PMID 16698853)
- Tgfb1 (PMID 19659652)
- Vcam1 (PMID 18309148)
- Xbp1 (PMID 18807172)

Simvastatin results in increased expression of protein:
- Cdkn1a, Cdkn1b, Cdkn2a, Tp53 (PMID 18804536)
- Cdh5, Kdr, Vwf (PMID 19109527)
- Ctnnb1, Wnt4, Wnt5a (PMID 18004065)
- Fdft1, Hmgcr, HMGS (PMID 12518039)
- Atp2a2, Ryr2 (PMID 15916736)
- Bglap, Bmp2 (PMID 19292885)
- Drd1, Drd2 (PMID 15711596)
- Angpt1 (PMID 18544044)
- Atf6 (PMID 18807172)
- Bax (PMID 12557325)
- Gata6 (PMID 19842842)
- Hmox1 (PMID 21968084)
- Il10 (PMID 15883752)
- Lpl (PMID 2009092)
- Nos3 (PMID 11470468)
- Rac1 (PMID 16698853)
- Rhoa (PMID 15200425)
- Vegfa (PMID 21211366)

Simvastatin results in increased expression of:
- Angpt1, Dcx, Ocln, Tek (PMID 18544044)
- Bdnf, Gdnf (PMID 20851742)
- Cxcl12, Cxcr4 (PMID 19591934)
- Nos3 (PMID 12406854)

Simvastatin results in decreased activity of protein:
- Cdk2, Cdk4 (PMID 18804536)
- CYP3A4, Kcnh2 (PMID 30086269)
- Casp1 (PMID 16054375)
- Casp3 (PMID 18826357)
- Mmp9 (PMID 18569431)
- Mpo (PMID 21764683)
- Rhoa (PMID 21124329)

Simvastatin results in increased activity of protein:
- Dgat1, Hmgcr (PMID 12056585)
- Mmp2, Mmp9 (PMID 23831763)
- Casp3 (PMID 11868908)
- Cs (PMID 25674200)
- Hmox1 (PMID 16628357)
- Nr1i3 (PMID 15802384)
- Tgfb1 (PMID 21844074)

Simvastatin results in decreased phosphorylation of protein:
- Foxo1, Foxo3 (PMID 19001041)
- Jak2, Stat3 (PMID 18400235)
- Smad2, Smad3 (PMID 19659652)
- Pxn (PMID 22306966)
- Rb1 (PMID 18804536)

Simvastatin results in increased phosphorylation of protein:
- Foxo1, Nfkbia, Nos3 (PMID 18826357)
- Atf2, Jun (PMID 15488325)

Simvastatin results in decreased expression of:
- Lpl, Pparg (PMID 19216230)
- Nppb (PMID 16628357)
- Rhoa (PMID 19659652)
- Spp1 (PMID 21076490)

Simvastatin affects the localization of protein:
- Pxn, Vcl (PMID 22306966)
- Foxo1 (PMID 19001041)
- Foxo3 (PMID 25300705)

Simvastatin analog results in decreased activity of protein:
- Abcc2 (PMID 15616150)

Simvastatin affects the expression of mRNA:
- Axin2 (PMID 19968183)

Simvastatin results in increased secretion of protein:
- Ckm (PMID 29071762)

Simvastatin results in increased expression of protein modified form:
- Gsk3b (PMID 18004065)

Simvastatin results in decreased localization of protein:
- Kcnh2 (PMID 21525004)

Simvastatin results in increased localization of protein:
- Nfe2l2 (PMID 18787804)

Simvastatin results in increased cleavage of protein:
- Notch1 (PMID 19109527)

Simvastatin results in decreased cleavage of mRNA:
- Parp1 (PMID 16054375)

Interactions in context:
- ABCC2 protein binds to and results in increased uptake of Simvastatin analog (PMID 23562342)
- Simvastatin analog inhibits the reaction [ABCC2 protein binds to and results in increased uptake of 5(6)-carboxy-2',7'-dichlorofluorescein] (PMID 23562342)
- Simvastatin analog inhibits the reaction [ABCC2 protein results in increased transport of calcein AM] (PMID 15616150)
- [Simvastatin co-treated with di-n-pentyl phthalate] results in decreased expression of ACAA2 mRNA (PMID 25055962)
- Mevalonic Acid inhibits the reaction [Simvastatin results in increased expression of ACAN mRNA] (PMID 18628692)
- NOG inhibits the reaction [Simvastatin results in increased expression of ACAN mRNA] (PMID 18628692)
- carvacrol promotes the reaction [Simvastatin inhibits the reaction [Poloxamer results in decreased secretion of ADIPOQ protein]] (PMID 29071762)
- Simvastatin inhibits the reaction [Poloxamer results in decreased secretion of ADIPOQ protein] (PMID 29071762)
- Simvastatin inhibits the reaction [lipopolysaccharide, E coli O55-B5 results in decreased expression of ADORA2B mRNA] (PMID 33774062)
- Simvastatin inhibits the reaction [lipopolysaccharide, E coli O55-B5 results in decreased expression of ADORA2B protein] (PMID 33774062)
- Mevalonic Acid inhibits the reaction [Simvastatin inhibits the reaction [AGT protein results in increased phosphorylation of PXN protein]] (PMID 22306966)
- Simvastatin inhibits the reaction [AGT protein results in increased phosphorylation of and affects the localization of PXN protein] (PMID 22306966)
- Simvastatin inhibits the reaction [CTF1 results in increased expression of AGT mRNA] (PMID 18400235, 19100119)
- Simvastatin inhibits the reaction [Glucose results in decreased expression of AKT1 protein modified form] (PMID 18004065)
- Simvastatin inhibits the reaction [Lipopolysaccharides results in decreased phosphorylation of AKT1 protein] (PMID 18047562)
- Simvastatin inhibits the reaction [Smoke analog results in increased phosphorylation of AKT1 protein] (PMID 19299917)
- Simvastatin results in increased phosphorylation of and results in increased activity of AKT1 protein (PMID 17335931)
- Simvastatin inhibits the reaction [Streptozocin results in increased expression of ANGPT2 protein] (PMID 20821229)
- Polystyrenes analog promotes the reaction [Simvastatin results in increased expression of APOA1 mRNA] (PMID 8461338)
- Simvastatin promotes the reaction [Polystyrenes analog results in increased expression of APOA1 mRNA] (PMID 8461338)
- Polystyrenes analog promotes the reaction [Simvastatin results in decreased expression of APOA4 protein] (PMID 8461338)
- Simvastatin promotes the reaction [Polystyrenes analog results in decreased expression of APOA4 protein] (PMID 8461338)
- Simvastatin promotes the reaction [Polystyrenes analog results in decreased expression of APOB protein] (PMID 8461338)
- Polystyrenes analog inhibits the reaction [Simvastatin results in decreased expression of APOE protein] (PMID 8461338)
- Simvastatin inhibits the reaction [[Dietary Fats co-treated with Cholesterol, Dietary] results in increased expression of APP protein] (PMID 28734741)
- Simvastatin promotes the reaction [Lipopolysaccharides results in increased expression of BDNF mRNA] (PMID 18047562)
- [Simvastatin co-treated with Dexamethasone] results in increased expression of BGLAP (PMID 19216230)
- Mevalonic Acid inhibits the reaction [Simvastatin results in increased expression of BMP2 mRNA] (PMID 18628692)
- Mevalonic Acid inhibits the reaction [Simvastatin results in decreased expression of CACNA1C mRNA] (PMID 19791473)
- Mevalonic Acid inhibits the reaction [Simvastatin results in decreased expression of CACNA1C protein] (PMID 19791473)
- Mevalonic Acid inhibits the reaction [Simvastatin results in decreased expression of CACNA1H mRNA] (PMID 19791473)
- Mevalonic Acid inhibits the reaction [Simvastatin results in decreased expression of CACNA1H protein] (PMID 19791473)
- Nitroarginine inhibits the reaction [Simvastatin inhibits the reaction [Cyclophosphamide results in increased expression of CASP1 protein]] (PMID 35762198)
- Simvastatin inhibits the reaction [Acetic Acid results in increased expression of CASP1 protein] (PMID 30408459)
- Simvastatin inhibits the reaction [Cyclophosphamide results in increased expression of CASP1 protein] (PMID 35762198)
- carvacrol inhibits the reaction [Simvastatin promotes the reaction [Poloxamer results in increased expression of CASP3 protein]] (PMID 29071762)
- farnesyl pyrophosphate inhibits the reaction [Simvastatin results in increased activity of CASP3 protein] (PMID 15200425)
- geranylgeranyl pyrophosphate inhibits the reaction [Simvastatin results in increased activity of CASP3 protein] (PMID 15200425)
- Mevalonic Acid inhibits the reaction [Simvastatin results in increased activity of CASP3 protein] (PMID 16698853)
- Nitroarginine inhibits the reaction [Simvastatin inhibits the reaction [Cyclophosphamide results in increased cleavage of CASP3 protein]] (PMID 35762198)
- PD 150606 inhibits the reaction [Simvastatin results in increased activity of CASP3 protein] (PMID 14527821)
- Simvastatin inhibits the reaction [Cyclophosphamide results in increased cleavage of CASP3 protein] (PMID 35762198)
- Simvastatin inhibits the reaction [Glucose results in increased cleavage of CASP3 protein] (PMID 18004065)
- Simvastatin inhibits the reaction [Monocrotaline results in increased expression of CASP3 mRNA] (PMID 22022327)
- Simvastatin promotes the reaction [Poloxamer results in increased expression of CASP3 protein] (PMID 29071762)
- Simvastatin results in decreased expression of and results in decreased activity of CASP3 protein (PMID 16054375)
- Simvastatin results in increased cleavage of and results in increased activity of CASP3 protein (PMID 21651924)
- Verapamil inhibits the reaction [Simvastatin results in increased activity of CASP3 protein] (PMID 14527821)
- carvacrol promotes the reaction [Simvastatin inhibits the reaction [Poloxamer results in decreased activity of CAT protein]] (PMID 29071762)
- Simvastatin inhibits the reaction [Diazepam results in decreased activity of CAT protein] (PMID 27111380)
- Simvastatin inhibits the reaction [Poloxamer results in decreased activity of CAT protein] (PMID 29071762)
- Simvastatin inhibits the reaction [[Semaxinib co-treated with Oxygen deficiency] results in decreased expression of CAV1 protein] (PMID 16698853)
- Simvastatin inhibits the reaction [[Semaxinib co-treated with Oxygen deficiency] results in decreased expression of CAV2 protein] (PMID 16698853)
- Simvastatin inhibits the reaction [lysophosphatidic acid results in increased expression of CCN2 protein] (PMID 15200425)
- geranylgeranyl pyrophosphate inhibits the reaction [Simvastatin results in decreased expression of CCNA2 protein] (PMID 26577051)
- Mevalonic Acid inhibits the reaction [Simvastatin results in decreased expression of CCNA2 protein] (PMID 26577051)
- geranylgeranyl pyrophosphate inhibits the reaction [Simvastatin results in decreased expression of CCNE1 protein] (PMID 26577051)
- Mevalonic Acid inhibits the reaction [Simvastatin results in decreased expression of CCNE1 protein] (PMID 26577051)
- geranylgeranyl pyrophosphate inhibits the reaction [Simvastatin results in decreased expression of CDK1 protein] (PMID 26577051)
- Mevalonic Acid inhibits the reaction [Simvastatin results in decreased expression of CDK1 protein] (PMID 26577051)
- geranylgeranyl pyrophosphate inhibits the reaction [Simvastatin results in decreased expression of CDK2 protein] (PMID 26577051)
- Mevalonic Acid inhibits the reaction [Simvastatin results in decreased expression of CDK2 protein] (PMID 26577051)
- Simvastatin affects the reaction [Dietary Fats affects the expression of CES1 mRNA] (PMID 33383043)
- Simvastatin affects the reaction [Dietary Fats affects the expression of CES1 protein] (PMID 33383043)
- Simvastatin inhibits the reaction [lipopolysaccharide, E coli O55-B5 results in decreased expression of CFTR mRNA] (PMID 33774062)
- Simvastatin inhibits the reaction [lipopolysaccharide, E coli O55-B5 results in decreased expression of CFTR protein] (PMID 33774062)
- carvacrol inhibits the reaction [Simvastatin results in increased secretion of CKM protein] (PMID 29071762)
- Nitroarginine inhibits the reaction [Simvastatin inhibits the reaction [Cyclophosphamide results in increased expression of CKM protein]] (PMID 35762198)
- Simvastatin inhibits the reaction [Cyclophosphamide results in increased expression of CKM protein] (PMID 35762198)
- Simvastatin inhibits the reaction [EDN1 protein results in increased expression of CLCN3 protein] (PMID 20644009)
- Simvastatin inhibits the reaction [lipopolysaccharide, E coli O55-B5 results in decreased expression of CLDN18 mRNA] (PMID 33774062)
- Simvastatin inhibits the reaction [lipopolysaccharide, E coli O55-B5 results in decreased expression of CLDN18 protein] (PMID 33774062)
- Simvastatin inhibits the reaction [lipopolysaccharide, E coli O55-B5 results in increased expression of CLDN4 mRNA] (PMID 33774062)
- Simvastatin inhibits the reaction [lipopolysaccharide, E coli O55-B5 results in increased expression of CLDN4 protein] (PMID 33774062)
- Mevalonic Acid inhibits the reaction [Simvastatin results in increased expression of COL2A1 mRNA] (PMID 18628692)
- NOG inhibits the reaction [Simvastatin results in increased expression of COL2A1 mRNA] (PMID 18628692)
- [Simvastatin co-treated with Lipopolysaccharides] results in increased activity of CS protein (PMID 25674200)
- Mevalonic Acid inhibits the reaction [Simvastatin inhibits the reaction [CTF1 results in increased expression of JAK1 protein]] (PMID 16534557)
- Mevalonic Acid inhibits the reaction [Simvastatin inhibits the reaction [CTF1 results in increased expression of JAK2 protein]] (PMID 16534557)
- Mevalonic Acid inhibits the reaction [Simvastatin inhibits the reaction [CTF1 results in increased expression of NPPA mRNA]] (PMID 16534557)
- Mevalonic Acid inhibits the reaction [Simvastatin inhibits the reaction [CTF1 results in increased expression of STAT1 protein]] (PMID 16534557)
- Mevalonic Acid inhibits the reaction [Simvastatin inhibits the reaction [CTF1 results in increased expression of STAT3 protein]] (PMID 16534557)
- Simvastatin inhibits the reaction [CTF1 results in increased expression of FOS mRNA] (PMID 19100119)
- Simvastatin inhibits the reaction [CTF1 results in increased expression of JAK1 protein] (PMID 16534557)
- Simvastatin inhibits the reaction [CTF1 results in increased expression of JAK2 protein] (PMID 16534557)
- Simvastatin inhibits the reaction [CTF1 results in increased expression of JAK2 protein modified form] (PMID 19100119)
- Simvastatin inhibits the reaction [CTF1 results in increased expression of NPPA mRNA] (PMID 16534557)
- Simvastatin inhibits the reaction [CTF1 results in increased expression of STAT1 protein] (PMID 16534557)
- Simvastatin inhibits the reaction [CTF1 results in increased expression of STAT3 protein] (PMID 16534557)
- Simvastatin inhibits the reaction [CTF1 results in increased expression of STAT3 protein modified form] (PMID 19100119)
- Simvastatin inhibits the reaction [CTF1 results in increased phosphorylation of JAK2 protein] (PMID 18400235)
- Simvastatin inhibits the reaction [CTF1 results in increased phosphorylation of STAT3 protein] (PMID 18400235)
- Simvastatin inhibits the reaction [Glucose results in decreased expression of CTNNB1 protein] (PMID 18004065)
- Simvastatin inhibits the reaction [Lipopolysaccharides results in increased secretion of CXCL8 protein] (PMID 19024099)
- [Simvastatin co-treated with di-n-pentyl phthalate] results in decreased expression of CYP11A1 mRNA (PMID 25055962)
- [Simvastatin co-treated with Resveratrol] results in decreased expression of CYP11A1 mRNA (PMID 24524197)
- [Simvastatin co-treated with di-n-pentyl phthalate] results in decreased expression of CYP11B1 mRNA (PMID 25055962)
- [Simvastatin co-treated with di-n-pentyl phthalate] results in decreased expression of CYP11B2 mRNA (PMID 25055962)
- farnesyl pyrophosphate inhibits the reaction [Simvastatin results in decreased expression of CYP17A1 mRNA] (PMID 21918126)
- geranylgeranyl pyrophosphate inhibits the reaction [Simvastatin results in decreased expression of CYP17A1 mRNA] (PMID 21918126)
- Resveratrol promotes the reaction [Simvastatin results in decreased expression of CYP17A1 mRNA] (PMID 24524197)
- [Simvastatin co-treated with di-n-pentyl phthalate] results in decreased expression of CYP17A1 mRNA (PMID 25055962)
- Simvastatin promotes the reaction [Resveratrol results in decreased expression of CYP17A1 mRNA] (PMID 24524197)
- Simvastatin promotes the reaction [Dietary Fats results in increased expression of CYP27A1 mRNA] (PMID 33383043)
- Berberine promotes the reaction [Simvastatin results in decreased activity of CYP3A4 protein] (PMID 30086269)
- Berberine promotes the reaction [Simvastatin results in decreased expression of CYP3A4 protein] (PMID 30086269)
- Simvastatin promotes the reaction [Berberine results in decreased activity of CYP3A4 protein] (PMID 30086269)
- Simvastatin promotes the reaction [Dietary Fats results in increased expression of CYP7A1 mRNA] (PMID 33383043)
- Simvastatin promotes the reaction [Dietary Fats results in increased expression of CYP7A1 protein] (PMID 33383043)
- [Simvastatin co-treated with di-n-pentyl phthalate] results in decreased expression of DHCR7 mRNA (PMID 25055962)
- SCH 23390 inhibits the reaction [Simvastatin promotes the reaction [SK&F 82958 analog results in increased activity of DRD1 protein]] (PMID 15711596)
- SCH 23390 inhibits the reaction [Simvastatin promotes the reaction [[SK&F 82958 analog results in increased activity of DRD1 protein] which results in increased abundance of Cyclic AMP]] (PMID 15711596)
- Simvastatin promotes the reaction [SK&F 82958 analog results in increased activity of DRD1 protein] (PMID 15711596)
- Simvastatin promotes the reaction [[SK&F 82958 analog results in increased activity of DRD1 protein] which results in increased abundance of Cyclic AMP] (PMID 15711596)
- Simvastatin inhibits the reaction [Monocrotaline results in increased expression of EDN1 mRNA] (PMID 22022327)
- Simvastatin inhibits the reaction [Cholesterol, Dietary results in increased expression of EDNRA mRNA] (PMID 19505368)
- Simvastatin inhibits the reaction [Cholesterol, Dietary results in increased expression of EDNRA protein] (PMID 19505368)
- Simvastatin inhibits the reaction [Monocrotaline results in increased expression of EDNRA mRNA] (PMID 22022327)
- Mevalonic Acid inhibits the reaction [Simvastatin inhibits the reaction [Acrolein results in increased phosphorylation of EGFR protein]] (PMID 20359552)
- Simvastatin inhibits the reaction [Acrolein results in increased phosphorylation of EGFR protein] (PMID 20359552)
- Simvastatin inhibits the reaction [Streptozocin results in decreased expression of EPO protein] (PMID 20821229)
- Simvastatin inhibits the reaction [Streptozocin results in increased expression of EPO mRNA] (PMID 20821229)
- Simvastatin inhibits the reaction [Streptozocin results in decreased expression of EPOR protein] (PMID 20821229)
- Simvastatin inhibits the reaction [Streptozocin results in increased expression of EPOR mRNA] (PMID 20821229)
- Simvastatin inhibits the reaction [Dietary Fats results in increased expression of FASN mRNA] (PMID 39536891)
- Simvastatin inhibits the reaction [Dietary Fats results in increased expression of FASN protein] (PMID 39536891)
- Simvastatin inhibits the reaction [Dietary Fats results in increased expression of FGF19 mRNA] (PMID 33383043)
- Simvastatin inhibits the reaction [Streptozocin results in increased expression of FLT1 mRNA] (PMID 20821229)
- Simvastatin inhibits the reaction [Streptozocin results in increased phosphorylation of and results in increased expression of FLT1 protein] (PMID 20821229)
- Simvastatin inhibits the reaction [Dietary Fats results in increased expression of GPT protein] (PMID 39536891)
- Simvastatin inhibits the reaction [[Dietary Fats co-treated with Cholesterol, Dietary] results in decreased expression of GPX1 mRNA] (PMID 28734741)
- Simvastatin inhibits the reaction [Glucose results in decreased phosphorylation of and results in increased activity of GSK3B protein] (PMID 18004065)
